Caption: Biosynthetic pathway of cephalosporin C in A. chrysogenum, indicating the subcellular location of the different enzymes and intermediates. A vacuole is shown in pink color, and a putative PenV-like transporter in the vacuole membrane is proposed in a black ellipse. A peroxisome is shown in green color, and the tranporters CefP and CefM are indicated in black and red ellipses, respectively. The CefM protein may also be located in multivesicular structures (see text). The transporter CefT is located in the cell membrane.
Paper: Vacuolal and Peroxisomal Calcium Ion Transporters in Yeasts and Fungi: Key Role in the Translocation of Intermediates in the Biosynthesis of Fungal Metabolites. Juan F. Martín. Genes (Basel). 2022 Aug;13(8):1450. PMC9407949, F2
Pathway figure: Vacuolal and Peroxisomal Calcium Ion Transporters in Yeasts and Fungi: Key Role in the Translocation of Intermediates in the Biosynthesis of Fungal Metabolites
